Cell adhesion
Organism: Homo sapiens
Source: ICELLNET v2

Ligand -> receptor pairs (+ joins subunits):
VTN -> ITGAV+ITGB5 (PMID 7685013)
PLAUR -> ITGAV+ITGB5 (PMID 12615913)
FCER2 -> ITGAV+ITGB5 (PMID 22560905)
L1CAM -> ITGA2B+ITGB3 (PMID 9396761)
CD40LG -> ITGA2B+ITGB3 (PMID 22461623, 11875495)
SPP1 -> ITGAV+ITGB3 (PMID 7532190)
L1CAM -> ITGAV+ITGB3 (PMID 9396761)
NID1 -> ITGAV+ITGB3 (PMID 9686320)
ANGPTL3 -> ITGAV+ITGB3 (PMID 11877390)
FGF1 -> ITGAV+ITGB3 (PMID 18441324)
MMP2 -> ITGAV+ITGB3 (PMID 20027628)
FBN1 -> ITGAV+ITGB3 (PMID 20686071)
FGF2 -> ITGAV+ITGB3 (PMID 28302677)
EDIL3 -> ITGAV+ITGB3 (PMID 28846069)
THY1 -> ITGAV+ITGB3 (PMID 29212879)
FCER2 -> ITGAV+ITGB3 (PMID 10037797, 22560905)
PLAUR -> ITGAV+ITGB3 (PMID 11053440, 14985115, 12615913)
VTN -> ITGAV+ITGB3 (PMID 11331280, 10037797)
ICAM5 -> ITGAL+ITGB2 (PMID 10741396)
HP -> ITGAM+ITGB2 (PMID 8786317)
THY1 -> ITGAM+ITGB2 (PMID 15004192)
CD40LG -> ITGAM+ITGB2 (PMID 28676852, 22461623)
THY1 -> ITGAX+ITGB2 (PMID 15850796)
ICAM1 -> ITGAX+ITGB2 (PMID 16252253)
TIMP1 -> CD63+ITGB1 (PMID 16917503)
CSPG4 -> ITGA2+ITGB1 (PMID 11278606)
CSPG4 -> ITGA3+ITGB1 (PMID 11278606)
TIMP2 -> ITGA3+ITGB1 (PMID 12887919)
CSPG4 -> ITGA4+ITGB1 (PMID 10587647)
CD14 -> ITGA4+ITGB1 (PMID 17274987)
ANGPT1 -> ITGA5+ITGB1 (PMID 15781448)
FBN1 -> ITGA5+ITGB1 (PMID 20686071)
ANGPT2 -> ITGA5+ITGB1 (PMID 25635707)
TSPAN1 -> ITGA6+ITGB1 (PMID 18851943)
VTN -> ITGA8+ITGB1 (PMID 7559467)
PLG -> ITGA9+ITGB1 (PMID 15247268)
L1CAM -> ITGAV+ITGB1 (PMID 9396761)
FCER2 -> ITGB2+ITGAX (PMID 7621072)
FCER2 -> CD47+ITGAV+ITGB3 (PMID 10037797)
SPP1 -> ITGB1+ITGAV (PMID 10673366)
TNC -> ITGB3+ITGAV (PMID 9314546)
SPP1 -> ITGB5+ITGAV (PMID 10673366)
VCAM1 -> ITGB2+ITGAM (PMID 6943205)
FCER2 -> ITGB2+ITGAM (PMID 7621072)
JAM3 -> ITGB2+ITGAM (PMID 16093349)
GP1BA -> ITGB2+ITGAM (PMID 14530377, 35922511)
ICAM2 -> ITGB2+ITGAL (PMID 10427988)
ICAM3 -> ITGB2+ITGAL (PMID 10427988)
F11R -> ITGB2+ITGAL (PMID 11812992)
ICAM4 -> ITGB2+ITGAL (PMID 35922511)
ICAM1 -> ITGB2+ITGAL (PMID 23418628, 10940895)
CDH1 -> ITGB7+ITGAE (PMID 9425167)
ICAM3 -> ITGB2+ITGAD (PMID 8777714)
VCAM1 -> ITGB2+ITGAD (PMID 16943205)
SPP1 -> ITGB1+ITGA9 (PMID 8910476)
VCAM1 -> ITGB1+ITGA9 (PMID 10209034)
F13A1 -> ITGB1+ITGA9 (PMID 10816592)
L1CAM -> ITGB1+ITGA9 (PMID 10871287)
SPP1 -> ITGB1+ITGA8 (PMID 9614184)
TNC -> ITGB1+ITGA7 (PMID 14715956)
L1CAM -> ITGB1+ITGA5 (PMID 9396761)
SPP1 -> ITGB1+ITGA5 (PMID 10673366)
F13A1 -> ITGB1+ITGA5 (PMID 10816592)
SPON2 -> ITGB1+ITGA5 (PMID 29440144)
CD40LG -> ITGB1+ITGA5 (PMID 28676852, 22461623)
SPP1 -> ITGB1+ITGA4 (PMID 9547293)
PLAUR -> ITGB1+ITGA4 (PMID 11053440)
JAM2 -> ITGB1+ITGA4 (PMID 12070135)
VCAM1 -> ITGB1+ITGA4 (PMID 15263094)
SPON2 -> ITGB1+ITGA4 (PMID 29440144)
MADCAM1 -> ITGB7+ITGA4 (PMID 20118278)
VCAM1 -> ITGB7+ITGA4 (PMID 20118278)
CDH1 -> ITGB1+ITGA2 (PMID 12392763)
SEMA7A -> ITGB1+ITGA1 (PMID 17671519)
CADM1 -> CADM1 (PMID 12826663, 17250899, 22703826, 25268382)
CADM1 -> CADM3 (PMID 15741237)
CADM3 -> CADM4 (PMID 33889941)
PECAM1 -> CD177 (PMID 17580308)
PECAM1 -> CD38 (PMID 9551996, 26407101)
CEACAM1 -> CEACAM1 (PMID 35922511)
CEACAM1 -> CEACAM5 (PMID 35922511)
CEACAM1 -> CEACAM6 (PMID 35922511)
CEACAM6 -> CEACAM6 (PMID 35922511)
CEACAM1 -> CEACAM8 (PMID 35922511)
CEACAM6 -> CEACAM8 (PMID 35922511)
CADM1 -> CRTAM (PMID 15811952)
ICAM5 -> DCC (PMID 32822567)
PSG7 -> DSCAM (PMID 32822567)
PSG9 -> DSCAM (PMID 32822567)
DSC1 -> DSG1 (PMID 27298358)
DSC2 -> DSG1 (PMID 27298358)
DSC3 -> DSG1 (PMID 27298358)
DSC1 -> DSG2 (PMID 27298358)
DSC2 -> DSG2 (PMID 27298358)
DSC3 -> DSG2 (PMID 27298358)
DSC1 -> DSG3 (PMID 27298358)
DSC2 -> DSG3 (PMID 27298358)
DSC3 -> DSG3 (PMID 27298358)
DSC1 -> DSG4 (PMID 27298358)
DSC2 -> DSG4 (PMID 27298358)
DSC3 -> DSG4 (PMID 27298358)
ESAM -> ESAM (PMID 11279107)
F11R -> F11R (PMID 35922511)
CLEC4M -> ICAM3 (PMID 11257134)
CD209 -> ICAM3 (PMID 11257134, 10721994)
ICAM5 -> IGDCC3 (PMID 32822567)
ICAM5 -> IGDCC4 (PMID 32822567)
ICAM5 -> ISLR2 (PMID 32822567)
CALR -> ITGA3 (PMID 8006073, 11327697)
IL32 -> ITGB3 (PMID 30391782)
F11R -> JAM2 (PMID 25119047)
JAM2 -> JAM2 (PMID 35922511)
JAM2 -> JAM3 (PMID 16093349)
JAM3 -> JAM3 (PMID 16118203)
CDH1 -> KLRG1 (PMID 16904340)
L1CAM -> L1CAM (PMID 18701456)
CHL1 -> L1CAM (PMID 35922511)
SERPINE1 -> LRP1 (PMID 15001579)
MCAM -> MCAM (PMID 17982057)
CNTN1 -> MCAM (PMID 35922511)
ICAM5 -> NEO1 (PMID 32822567)
CNTN1 -> NRCAM (PMID 35922511)
IL1RAP -> PTPRD (PMID 32822567)
LRFN1 -> PTPRD (PMID 32822567)
LRFN2 -> PTPRD (PMID 32822567)
LRFN3 -> PTPRD (PMID 32822567)
LRFN4 -> PTPRD (PMID 32822567)
LRFN5 -> PTPRD (PMID 32822567)
OMG -> PTPRD (PMID 36178190)
LRFN1 -> PTPRF (PMID 32822567)
LRFN2 -> PTPRF (PMID 32822567)
LRFN4 -> PTPRF (PMID 32822567)
LRFN5 -> PTPRF (PMID 32822567)
OMG -> PTPRF (PMID 36178190)
IL1RAP -> PTPRF (PMID 35922511, 32822567)
SCD2 -> PTPRJ (PMID 21813734)
PTPRK -> PTPRK (PMID 8264577)
PTPRM -> PTPRM (PMID 8394372)
DSCAM -> PTPRM (PMID 32822567)
DSCAML1 -> PTPRM (PMID 32822567)
IL1RAP -> PTPRS (PMID 32822567)
IL1RAPL1 -> PTPRS (PMID 32822567)
IL1RAPL2 -> PTPRS (PMID 32822567)
LRFN1 -> PTPRS (PMID 32822567)
LRFN2 -> PTPRS (PMID 32822567)
LRFN3 -> PTPRS (PMID 32822567)
LRFN4 -> PTPRS (PMID 32822567)
LRFN5 -> PTPRS (PMID 32822567)
OMG -> PTPRS (PMID 36178190)
DSCAM -> PTPRT (PMID 32822567)
DSCAML1 -> PTPRT (PMID 32822567)
HGF -> SDC1 (PMID 11830493)
CCL5 -> SDC1 (PMID 14637022)
FGF2 -> SDC1 (PMID 8609172, 8621465)
CXCL8 -> SDC2 (PMID 14527339)
FGF2 -> SDC2 (PMID 8609172, 8621465)
MDK -> SDC4 (PMID 8621465)
TFPI -> SDC4 (PMID 8621465)
TNC -> SDC4 (PMID 11731446)
CCL5 -> SDC4 (PMID 14637022)
CCN1 -> SDC4 (PMID 16275757)
RSPO3 -> SDC4 (PMID 21397842)
VTN -> SDC4 (PMID 14681059)
FGF2 -> SDC4 (PMID 8609172, 8621465)
CEACAM1 -> SELE (PMID 1378450)
GLG1 -> SELE (PMID 11404363)
SERPING1 -> SELE (PMID 14568956)
PODXL2 -> SELE (PMID 18606703)
BSG -> SELE (PMID 19443639)
SELPLG -> SELE (PMID 26124272)
CD34 -> SELE (PMID 29296932)
ANPEP -> SELE (PMID 29777742)
CD44 -> SELE (PMID 29777742)
MUC7 -> SELL (PMID 9538010)
PODXL -> SELL (PMID 9625756)
CFH -> SELL (PMID 10377245)
SELPLG -> SELL (PMID 10725346)
CD34 -> SELL (PMID 12889478, 35922511)
PODXL2 -> SELL (PMID 18606703, 12889478)
SELPLG -> SELP (PMID 9128259)
CD24 -> SELP (PMID 9129046)
PODXL2 -> SELP (PMID 18606703)
CD34 -> SELP (PMID 29296932)
SERPING1 -> SELP (PMID 14568956)

Ligand-side genes: ANGPT1 (Angiopoietin-1); ANGPT2 (Angiopoietin-2); ANGPTL3 (Angiopoietin-related protein 3); ANPEP (Aminopeptidase N); BSG (Basigin); CADM1 (Cell adhesion molecule 1); CADM3 (Cell adhesion molecule 3); CALR (Calreticulin); CCL5 (C-C motif chemokine 5); CCN1 (CCN family member 1); CD14 (Monocyte differentiation antigen CD14); CD209 (CD209 antigen); CD24 (Signal transducer CD24); CD34 (Hematopoietic progenitor cell antigen CD34); CD40LG (CD40 ligand); CD44 (CD44 antigen); CDH1 (Cadherin-1); CEACAM1 (Cell adhesion molecule CEACAM1); CEACAM6 (Cell adhesion molecule CEACAM6); CFH (Complement factor H); CHL1 (Neural cell adhesion molecule L1-like protein); CLEC4M (C-type lectin domain family 4 member M); CNTN1 (Contactin-1); CSPG4 (Chondroitin sulfate proteoglycan 4); CXCL8 (Interleukin-8); DSC1 (Desmocollin-1); DSC2 (Desmocollin-2); DSC3 (Desmocollin-3); DSCAM (Cell adhesion molecule DSCAM); DSCAML1 (Cell adhesion molecule DSCAML1); EDIL3 (EGF-like repeat and discoidin I-like domain-containing protein 3); ESAM (Endothelial cell-selective adhesion molecule); F11R (Junctional adhesion molecule A); F13A1 (Coagulation factor XIII A chain); FBN1 (Fibrillin-1); FCER2 (Low affinity immunoglobulin epsilon Fc receptor); FGF1 (Fibroblast growth factor 1); FGF2 (Fibroblast growth factor 2); GLG1 (Golgi apparatus protein 1); GP1BA (Platelet glycoprotein Ib alpha chain); HGF (Hepatocyte growth factor); HP (Haptoglobin); ICAM1 (Intercellular adhesion molecule 1); ICAM2 (Intercellular adhesion molecule 2); ICAM3 (Intercellular adhesion molecule 3); ICAM4 (Intercellular adhesion molecule 4); ICAM5 (Intercellular adhesion molecule 5); IL1RAP (Interleukin-1 receptor accessory protein); IL1RAPL1 (Interleukin-1 receptor accessory protein-like 1); IL1RAPL2 (X-linked interleukin-1 receptor accessory protein-like 2); IL32 (Interleukin-32); JAM2 (Junctional adhesion molecule B); JAM3 (Junctional adhesion molecule C); L1CAM (Neural cell adhesion molecule L1); LRFN1 (Leucine-rich repeat and fibronectin type III domain-containing protein 1); LRFN2 (Leucine-rich repeat and fibronectin type-III domain-containing protein 2); LRFN3 (Leucine-rich repeat and fibronectin type-III domain-containing protein 3); LRFN4 (Leucine-rich repeat and fibronectin type-III domain-containing protein 4); LRFN5 (Leucine-rich repeat and fibronectin type-III domain-containing protein 5); MADCAM1 (Mucosal addressin cell adhesion molecule 1); MCAM (Cell surface glycoprotein MUC18); MDK (Midkine); MMP2 (72 kDa type IV collagenase); MUC7 (Mucin-7); NID1 (Nidogen-1); OMG (Oligodendrocyte-myelin glycoprotein); PECAM1 (Platelet endothelial cell adhesion molecule); PLAUR (Urokinase plasminogen activator surface receptor); PLG (Plasminogen); PODXL (Podocalyxin); PODXL2 (Podocalyxin-like protein 2); PSG7 (Pregnancy-specific beta-1-glycoprotein 7); PSG9 (Pregnancy-specific beta-1-glycoprotein 9); PTPRK (Receptor-type tyrosine-protein phosphatase kappa); PTPRM (Receptor-type tyrosine-protein phosphatase mu); RSPO3 (R-spondin-3); SCD2; SELPLG (P-selectin glycoprotein ligand 1); SEMA7A (Semaphorin-7A); SERPINE1 (Plasminogen activator inhibitor 1); SERPING1 (Plasma protease C1 inhibitor); SPON2 (Spondin-2); SPP1 (Osteopontin); TFPI (Tissue factor pathway inhibitor); THY1 (Thy-1 membrane glycoprotein); TIMP1 (Metalloproteinase inhibitor 1); TIMP2 (Metalloproteinase inhibitor 2); TNC (Tenascin); TSPAN1 (Tetraspanin-1); VCAM1 (Vascular cell adhesion protein 1); VTN (Vitronectin)
Receptor genes: CADM1 (Cell adhesion molecule 1); CADM3 (Cell adhesion molecule 3); CADM4 (Cell adhesion molecule 4); CD177 (CD177 antigen); CD38 (ADP-ribosyl cyclase/cyclic ADP-ribose hydrolase 1); CD47 (Leukocyte surface antigen CD47); CD63 (CD63 antigen); CEACAM1 (Cell adhesion molecule CEACAM1); CEACAM5 (Cell adhesion molecule CEACAM5); CEACAM6 (Cell adhesion molecule CEACAM6); CEACAM8 (Cell adhesion molecule CEACAM8); CRTAM (Cytotoxic and regulatory T-cell molecule); DCC (Netrin receptor DCC); DSCAM (Cell adhesion molecule DSCAM); DSG1 (Desmoglein-1); DSG2 (Desmoglein-2); DSG3 (Desmoglein-3); DSG4 (Desmoglein-4); ESAM (Endothelial cell-selective adhesion molecule); F11R (Junctional adhesion molecule A); ICAM3 (Intercellular adhesion molecule 3); IGDCC3 (Immunoglobulin superfamily DCC subclass member 3); IGDCC4 (Immunoglobulin superfamily DCC subclass member 4); ISLR2 (Immunoglobulin superfamily containing leucine-rich repeat protein 2); ITGA1 (Integrin alpha-1); ITGA2 (Integrin alpha-2); ITGA2B (Integrin alpha-IIb); ITGA3 (Integrin alpha-3); ITGA4 (Integrin alpha-4); ITGA5 (Integrin alpha-5); ITGA6 (Integrin alpha-6); ITGA7 (Integrin alpha-7); ITGA8 (Integrin alpha-8); ITGA9 (Integrin alpha-9); ITGAD (Integrin alpha-D); ITGAE (Integrin alpha-E); ITGAL (Integrin alpha-L); ITGAM (Integrin alpha-M); ITGAV (Integrin alpha-V); ITGAX (Integrin alpha-X); ITGB1 (Integrin beta-1); ITGB2 (Integrin beta-2); ITGB3 (Integrin beta-3); ITGB5 (Integrin beta-5); ITGB7 (Integrin beta-7); JAM2 (Junctional adhesion molecule B); JAM3 (Junctional adhesion molecule C); KLRG1 (Killer cell lectin-like receptor subfamily G member 1); L1CAM (Neural cell adhesion molecule L1); LRP1 (Prolow-density lipoprotein receptor-related protein 1); MCAM (Cell surface glycoprotein MUC18); NEO1 (Neogenin); NRCAM (Neuronal cell adhesion molecule); PTPRD (Receptor-type tyrosine-protein phosphatase delta); PTPRF (Receptor-type tyrosine-protein phosphatase F); PTPRJ (Receptor-type tyrosine-protein phosphatase eta); PTPRK (Receptor-type tyrosine-protein phosphatase kappa); PTPRM (Receptor-type tyrosine-protein phosphatase mu); PTPRS (Receptor-type tyrosine-protein phosphatase S); PTPRT (Receptor-type tyrosine-protein phosphatase T); SDC1 (Syndecan-1); SDC2 (Syndecan-2); SDC4 (Syndecan-4); SELE (E-selectin); SELL (L-selectin); SELP (P-selectin)